Pathway figure: Hyaluronan, Transforming Growth Factor B, and Extra Domain A-Fibronectin: A Fibrotic Triad
Paper: Hyaluronan, Transforming Growth Factor β, and Extra Domain A-Fibronectin: A Fibrotic Triad. Paula J. McKeown-Longo, et al. Adv Wound Care (New Rochelle).  March 2021;10(3):137-152. PMC7876357, F5
Automatic matches of the figure's words to Homo sapiens gene names (unchecked): TLR4, EGFR, SRC, SMAD4, USF2, SMAD3, ATM, SMAD2, RHO, PPM1A, MYD88, BAMBI

Caption: Model illustrating TLR4-dependent signaling events that impact the expression of inflammatory and profibrotic genes. EDA stimulation of TLR4 signaling, perhaps in cooperation with the α4β1 integrin, engages the MyD88 adaptor protein pathway mobilizing TGF-β-activated kinase 1 (TAK1), also known as MAP3K7. TAK1, in turn, activates NF-κB resulting in the NF-κB-mediated downregulation of Bambi,, enhancing thereby TGF-β signaling while increasing NF-κB(p50/p65)-dependent transcription of inflammatory genes. Bambi suppression, particularly in the context of increased TGF-β synthesis and/or release enhances TGF-βR-dependent SMAD2/3 phosphorylation while increasing the cellular levels of ROS. ROS signaling stimulates ATM-induced p53 phosphorylation, src kinase transactivation of the EGFR at Y845 and src-dependent phosphorylation of caveolin-1 at the Y14 site. EGFR-activated ERK1/2 and TAK1-stimulated MAPKs target transcription factors (e.g., NF-κB, USF, AP-1) and chromatin remodeling proteins (e.g., CB/p300) that cooperate with SMADs and p53 to influence expression of a genomic proinflammatory/profibrotic program. TGF-β1 also activates the RhoA/ROCK pathway, likely by promoting src kinase-induced caveolin-1 Y14 phosphorylation and Rho-GTP loading that downregulates both PTEN and PPM1A levels contributing to the persistence of SMAD2/3 phosphorylation and transcription of profibrotic genes. ROS, reactive oxygen species.
